MdcY regulon
Xanthobacter autotrophicus Py2, RegPrecise 3

Biological process: Malonate metabolism
Regulator family: GntR/Others
Regulator locus tag: Xaut_0520
Regulog: MdcY - Rhizobiales
Regulator type: Transcription factor
Size: 3 genes in 2 operons
Method: comparative genomics reconstruction; positions are relative to the first gene's start codon

Regulated operons:
Operon matA-matB
  Site: TTGCATACAA at -235 (score 4.6)
  matA (Xaut_0519): Malonyl-CoA decarboxylase (EC 4.1.1.9)
  matB (Xaut_0518): Malonyl-CoA synthase
Operon mdcY
  Site: TTGTATGCAA at -70 (score 4.6)
  mdcY (Xaut_0520): Transcriptional regulator of malonate metabolism, GntR family
